A human disease entry

Genes:
* KCNMA1 (potassium calcium-activated channel subfamily M alpha 1)

Pathways:
* cGMP-PKG signaling pathway (hsa04022)
* Vascular smooth muscle contraction (hsa04270)

This disease is Generalized epilepsy and paroxysmal dyskinesia.
KEGG disease H01258
Category: Nervous system disease

Epilepsy is one of the most common and debilitating neurological disorders, and paroxysmal dyskinesia is another heterogeneous group of neurological disorders characterized by sudden, unpredictable, disabling attacks of involuntary movement often requiring life-long treatment. It has been reported that a mutation of the alpha subunit of the BK channel causes a syndrome of coexistent epilepsy and paroxysmal dyskinesia, which is called generalized epilepsy and paroxysmal dyskinesia (GEPD).

Classification:
* Human diseases in ICD-11 classification > 08 Diseases of the nervous system > Epilepsy or seizures > 8A61  Genetic or presumed genetic syndromes primarily expressed as epilepsy

Cross-references:
* ICD-11: 8A61.2Y
* MeSH: C563719
* OMIM: 609446

References:
* Du W et al. Calcium-sensitive potassium channelopathy in human epilepsy and paroxysmal movement disorder. Nat Genet 37:733-8 (2005) doi:10.1038/ng1585
